C1x-C1y:*-O1a:C1x+C1y-C1y+C1y; C1x-C1y:*-O1a:C1x+C1y-C1y+C1y
KEGG reaction class RC03411 (atom-type changes at the reaction centre, the different atoms and the matched atoms)

[Substrate-product pairs]
Gentamicin C1a / Antibiotic JI-20A
Gentamicin C2 / Antibiotic JI-20B
Antibiotic JI-20Ba / Gentamicin C2a

[Reactions]
Antibiotic JI-20A <=> Gentamicin C1a (R11302)
Antibiotic JI-20Ba <=> Gentamicin C2a (R11303)
Antibiotic JI-20B <=> Gentamicin C2 (R11304)

[Pathways]
Neomycin, kanamycin and gentamicin biosynthesis (rn00524)
Biosynthesis of secondary metabolites (rn01110)

[Orthologs]
aminoglycoside phosphotransferase (K20598)
